Data on one enzyme class from the literature (BRENDA)
Reaction: H2 + sulfur = H2S

Substrates and products:
- catalytic model system of the WOR4 enzyme, reduction of S(8) to H2S via W(VI)O(S2) complex with the aromatic dithiolene ligand; Pyrococcus furiosus [Sugimoto 2010]
- H2 + sulfur -> H2S; Pyrococcus furiosus [Roy 2002]

Metals and ions:
- Calcium (tungsten-containing enzyme, contains approximately one tungsten three iron, three or four acid-labile sulfide, and one cacium atom per subunit); Pyrococcus furiosus [Roy 2002]
- Iron (tungsten-containing enzyme, contains approximately one tungsten three iron, three or four acid-labile sulfide, and one cacium atom per subunit. Presence of an unusual iron-sulfur chromophore); Pyrococcus furiosus [Roy 2002]
- Tungsten (tungsten-containing enzyme, contains approximately one tungsten three iron, three or four acid-labile sulfide, and one cacium atom per subunit); Pyrococcus furiosus [Roy 2002]

Specific activity:
- the specific tungsten content is 14.2 nmol/mg, 119fold purification; Pyrococcus furiosus [Roy 2002]

Function:
- physiological function (the enzyme has a role in sulfur metabolism); Pyrococcus furiosus [Roy 2002]

Expression:
- up-regulated (moderately expressed and slightly upregulated in presence of sulfur); Pyrococcus furiosus [Schut 2001]

Subunits:
- homodimer (2 * 69000, SDS-PAGE); Pyrococcus furiosus [Roy 2002]
- homodimer (2 * 69363, calculated from sequence); Pyrococcus furiosus [Roy 2002]

Molecular weight:
- 129000 Da (gel filtration); Pyrococcus furiosus [Roy 2002]
- 69000 Da (2 * 69000, SDS-PAGE); Pyrococcus furiosus [Roy 2002]
- 69363 Da (2 * 69363, calculated from sequence); Pyrococcus furiosus [Roy 2002]

Enzyme: EC 1.12.98.B1: hydrogen:sulfur oxidoreductase.
Class: Oxidoreductases > Acting on hydrogen as donor > With other, known, physiological acceptors
Synonyms: PF1961, WOR 4, WOR4
BRENDA pathways: hydrogen production; sulfate reduction
MetaCyc pathways: sulfur reduction I
Protein:
- O93736; Pyrococcus furiosus [Sugimoto 2010, Schut 2001, Roy 2002]
Names used:
- PF1961; Pyrococcus furiosus [Roy 2002]
- WOR 4; Pyrococcus furiosus [Roy 2002]
- WOR4; Pyrococcus furiosus [Sugimoto 2010, Schut 2001]

References:
[Sugimoto 2010] Sugimoto, H.; Tano, H.; Toyota, K.; Tajima, R.; Miyake, H.; Takahashi, I.; Hirota, S.; Itoh, S. Reduction of bis(dithiolene)oxo(disulfido)tungsten(VI) complex with dihydrogen related to the chemical function of the fourth tungsten-containing enzyme (WOR4) from Pyrococcus furiosus (2010), J. Am. Chem. Soc., 132, 8-9.
[Schut 2001] Schut, G.J.; Zhou, J.; Adams, M.W. DNA microarray analysis of the hyperthermophilic archaeon Pyrococcus furiosus: evidence for anNew type of sulfur-reducing enzyme complex (2001), J. Bacteriol., 183, 7027-7036.
[Roy 2002] Roy, R.; Adams, M.W. Characterization of a fourth tungsten-containing enzyme from the hyperthermophilic archaeon Pyrococcus furiosus (2002), J. Bacteriol., 184, 6952-6956.